AGRN: pathway-derived functional interactions
Reactome functional interaction network. Organism: Homo sapiens.

AGRN acts on [activation, same complex] JAK2.
AGRN acts on [activation] CDC42, CX3CR1, RAC1.
AGRN is acted on by [activation] HAVCR1, NRP1.
AGRN is acted on by [catalysis] B3GALT6, B3GAT1, B3GAT2, B3GAT3, B4GALT7, EXT1, EXT2, FURIN, GLCE, HPSE, HS2ST1, HS3ST1, HS3ST2, HS3ST3A1, HS3ST3B1, HS3ST5, HS3ST6, HS6ST1, HS6ST2, LRP1, LRP2, LRP8, NDST1, NDST2, XYLT1, XYLT2.
AGRN is acted on by [expression control] MYC, STAT1, STAT2.
AGRN is functionally linked, without direction, to [catalysis, inhibition] TMPRSS2.
AGRN is functionally linked, without direction, to [same complex, same reaction] CHRM1, CHRNA1.
AGRN is functionally linked, without direction, to [same complex, shared input] ACE2, APOA1, APOA2, APOA4, APOB, APOC2, APOC3, APOE, DAG1, DMD, DTNA, DTNB, HPSE2, ITGAV, ITGB1, LAMA1, LAMA2, LAMA3, LAMA4, LAMA5, LAMB1, LAMB2, LAMC1, LAMC2, LRP4, MUSK, NCAM1, PTPRS, RAPSN, SGCA, SGCB, SGCD, SGCE, SGCG, SGCZ, SNTA1, SNTB1, SNTB2, SNTG2, SSPN, UTRN.
AGRN is functionally linked, without direction, to [same complex] ARHGEF6, ARHGEF7, CHRNG, PAK2, PAK3, PAK4, PAK5, PAK6.